EC 2.4.1.212: hyaluronan synthase (BRENDA) (part 2 of 5)
Reaction: UDP-alpha-D-glucuronate + N-acetyl-beta-D-glucosaminyl-(1->4)-beta-D-glucuronosyl-(1->3)-[nascent hyaluronan] = UDP + beta-D-glucuronosyl-(1->3)-N-acetyl-beta-D-glucosaminyl-(1->4)-beta-D-glucuronosyl-(1->3)-[nascent hyaluronan]

Pummill, P.E.; DeAngelis, P.L. Evaluation of critical structural elements of UDP-sugar substrates and certain cysteine residues of a vertebrate hyaluronan synthase (2002), J. Biol. Chem., 277, 21610-21616.
Organisms: Xenopus laevis
Protein: isozyme HAS1
Reaction and mechanism: UDP-N-acetyl-alpha-D-glucosamine + beta-D-glucuronosyl-(1->3)-N-acetyl-beta-D-glucosaminyl-(1->4)-[nascent hyaluronan] = UDP + N-acetyl-beta-D-glucosaminyl-(1->4)-beta-D-glucuronosyl-(1->3)-N-acetyl-beta-D-glucosaminyl-(1->4)-[nascent hyaluronan] (Cys307 might be a catalytic residue or be involved in maintaining structure, Cys337 is involved in UDP-sugar substrate binding, enzyme amino acid residues involved in interactions with the substrate, overview)
Substrates and products: the substrate binding selectivity is more relaxed than the specificity of catalytic transfer, a nucleotide with 2 phosphate groups and complexed with a Mg2+ ion is absolutely required for activity; UDP-N-acetyl-D-glucosamine + UDP-D-glucuronate -> [beta-N-acetyl-D-glucosaminyl(1-4)beta-D-glucuronosyl(1-3)]n + UDP (addition of monosaccharides to the linear heteropolysaccharide chain)
Metals and ions: Mg2+ (a nucleotide with 2 phosphate groups and complexed with a Mg2+ ion is absolutely required for activity)
Inhibitors (-): EDTA; N-ethylmaleimide (inhibits wild-type and mutant enzymes by about 90% at 0.2 mM, UDP-N-acetyl-D-glucosamine protects the enzyme best against inactivation by NEM compared to diverse other nucleotide compounds, overview)
KM: Km values of the enzyme in standard reaction in presence of diverse protecting nucleotide compounds, overview; 0.11 mM for UDP-D-glucuronate (pH 7.5, 30°C, recombinant wild-type enzyme at low UDP-N-acetyl-D-glucosamine concentration, and mutant C239S); 0.12 mM for UDP-D-glucuronate (pH 7.5, 30°C, recombinant mutants C117S and C210S); 0.16 mM for UDP-D-glucuronate (pH 7.5, 30°C, recombinant mutant C298S); 0.18 mM for UDP-D-glucuronate (pH 7.5, 30°C, recombinant mutant C304S); 0.19 mM for UDP-D-glucuronate (pH 7.5, 30°C, recombinant wild-type enzyme); 0.26 mM for UDP-N-acetyl-D-glucosamine (pH 7.5, 30°C, recombinant wild-type enzyme at low UDP-glucuronate concentration); 0.32 mM for UDP-N-acetyl-D-glucosamine (pH 7.5, 30°C, recombinant mutant C239S); 0.34 mM for UDP-N-acetyl-D-glucosamine (pH 7.5, 30°C, recombinant mutant C117S); 0.4 mM for UDP-N-acetyl-D-glucosamine (pH 7.5, 30°C, recombinant wild-type enzyme and mutants C210S, C337S at low UDP-glucuronate concentration); 0.43 mM for UDP-N-acetyl-D-glucosamine (pH 7.5, 30°C, recombinant mutant C298S); 0.47 mM for UDP-N-acetyl-D-glucosamine (pH 7.5, 30°C, recombinant mutant C304S); 0.7 mM for UDP-D-glucuronate (pH 7.5, 30°C, recombinant mutant C337S); 0.88 mM for UDP-N-acetyl-D-glucosamine (pH 7.5, 30°C, recombinant mutant C337S at higher UDP-glucuronate concentration); 0.89 mM for UDP-D-glucuronate (pH 7.5, 30°C, recombinant mutant C304S/C337S); 0.93 mM for UDP-D-glucuronate (pH 7.5, 30°C, recombinant mutant C239S/C337S); 1 mM for UDP-N-acetyl-D-glucosamine (pH 7.5, 30°C, recombinant mutant C239S/C337S); 1.1 mM for UDP-N-acetyl-D-glucosamine (pH 7.5, 30°C, recombinant mutant C304S/C337S)
Variants: C117F (site-directed mutagenesis, no expression in yeast possible); C117L (site-directed mutagenesis, reduced activity compared to the wild-type enzyme); C117S (site-directed mutagenesis, activity is similar to the wild-type enzyme); C210S (site-directed mutagenesis, reduced activity compared to the wild-type enzyme); C239S (site-directed mutagenesis, activity is similar to the wild-type enzyme); C239S/C337S (site-directed mutagenesis, reduced recombinant expression level, activity is similar to the wild-type enzyme); C298F (site-directed mutagenesis, poor recombinant expression level, highly reduced activity compared to the wild-type enzyme); C298L (site-directed mutagenesis, poor recombinant expression level, highly reduced activity compared to the wild-type enzyme); C298S (site-directed mutagenesis, activity is similar to the wild-type enzyme); C304S (site-directed mutagenesis, activity is similar to the wild-type enzyme); C304S/C337S (site-directed mutagenesis, reduced activity compared to the wild-type enzyme); C307S (site-directed mutagenesis, highly reduced activity compared to the wild-type enzyme); C307S/C337S (site-directed mutagenesis, reduced recombinant expression level, inactive mutant); C337S (site-directed mutagenesis, increased Km for UDP-N-acetylglucosamine compared to the wild-type enzyme)
pH optimum: 7.5 (assay at)
Temperature optimum: 30 °C (assay at)
Cloning: expression of wild-type and mutant enzymes in Saccharomyces cerevisiae strain BJ5461
Names used: HA synthase; HAS

Itano, N.; Sawai, T.; Atsumi, F.; Miyaishi, O.; Taniguchi, S.; Kannagi, R.; Hamaguchi, M.; Kimata, K. Selective expression and functional characteristics of three mammalian hyaluronan synthases in oncogenic malignant transformation (2004), J. Biol. Chem., 279, 18679-18687.
Organisms: Rattus norvegicus
Protein: Has2 (O35776), Has3 (Q8CH92), Has1 (Q8CH93) (Has2 (O35776): isozyme HAS2; isozyme HAS2; Has3 (Q8CH92): isozyme HAS3; Has1 (Q8CH93): isozyme HAS1; 3 isozymes HAS1, HAS2, and HAS3)
Natural substrates and products: isozyme expression and effects on tumor development and growth in rats, overview; isozyme expression and effects on tumor development and growth in rats, overview, repression of HAS2 expression leads to reduced hyaluronan synthesis and reduced tumorigenicity in the peritoneum; UDP-N-acetyl-D-glucosamine + UDP-D-glucuronate -> [beta-N-acetyl-D-glucosaminyl(1-4)beta-D-glucuronosyl(1-3)]n + UDP
Substrates and products: UDP-N-acetyl-D-glucosamine + UDP-D-glucuronate -> [beta-N-acetyl-D-glucosaminyl(1-4)beta-D-glucuronosyl(1-3)]n + UDP (product: product is a linear chain)
Specific activity: activity in wild-type cells and their oncogenic transformants
Source tissue: 3Y1 cell (fibroblast, expression of isozymes HAS1 and HAS2 is increased after oncogenic malignant transformation with v-sre and/or v-fos, while only the expression of isozyme HAS2 is increased by transformation with v-HA-ras); 3Y1 cell (fibroblast, oncogenic malignant transformation with v-sre and/or v-fos, and v-HA-ras); fibroblast; HR-3Y1 cell (tumorigenic cell line, 3-5fold higher hyaluronan accumulation than in the parental cell line 3Y1); peritoneum; SR-3Y1 cell (metastatic cell line, 3-5fold higher hyaluronan accumulation than in the parental cell line 3Y1)
Variants: expression of isozyme HAS1 is increased after oncogenic malignant transformation with v-sre and/or v-fos, no increase after transformation with v-HA-ras, introduction of isozyme HAS1 promotes the growth of subcutaneous tumors dependent on hyaluronan synthesis level; expression of isozyme HAS2 is increased after oncogenic malignant transformation with v-HA-ras, v-sre and/or v-fos, antisense repression of HAS2 expression leads to reduced hyaluronan synthesis and reduced tumorigenicity in the peritoneum, introduction of isozyme HAS2 promotes the growth of subcutaneous tumors dependent on hyaluronan synthesis level
pH optimum: 7.1 (assay at)
Temperature optimum: 37 °C (assay at)
Cloning: HAS1 DNA and amino acid sequence determination and analysis, oncogenic malignant transformation of 3Y1 fibroblasts with v-sre and/or v-fos, or v-HA-ras; HAS2 DNA and amino acid sequence determination and analysis, oncogenic malignant transformation of 3Y1 fibroblasts with v-sre and/or v-fos, or v-HA-ras
Names used: HAS

Hoshi, H.; Nakagawa, H.; Nishiguchi, S.; Iwata, K.; Niikura, K.; Monde, K.; Nishimura, S. An engineered hyaluronan synthase: characterization for recombinant human hyaluronan synthase 2 Escherichia coli (2004), J. Biol. Chem., 279, 2341-2349.
Organisms: Homo sapiens
Protein: isozyme HAS2
Natural substrates and products: UDP-N-acetyl-D-glucosamine + UDP-D-glucuronate -> [beta-N-acetyl-D-glucosaminyl(1-4)beta-D-glucuronosyl(1-3)]n + UDP (addition of monosaccharides to the linear heteropolysaccharide chain)
Substrates and products: UDP-N-acetyl-D-glucosamine + UDP-D-glucuronate -> [beta-N-acetyl-D-glucosaminyl(1-4)beta-D-glucuronosyl(1-3)]n + UDP (addition of monosaccharides to the linear heteropolysaccharide chain, recombinant isozyme HAS2 prefers the production of a mixture of 8mers and 16mers)
Metals and ions: Mg2+
pH optimum: 7.4 (assay at)
Temperature optimum: 37 °C (assay at)
Cloning: expression of isozyme HAS2-MBP-fusion protein in Escherichia coli strain JM109
Application: biotechnology (optimization of the recombinant enzyme expression in Escherichia coli for large scale production of hyaluronan polymers for usage in basic studies, and for biotechnological creation of functional carbohydrates in medical purposes, engineering of produced product chain length); synthesis (optimization of the recombinant enzyme expression in Escherichia coli for large scale production of hyaluronan polymers for usage in basic studies, and for biotechnological creation of functional carbohydrates in medical purposes, engineering of produced product chain length)
Names used: HAS

Tlapak-Simmons, V.L.; Baron, C.A.; Gotschall, R.; Haque, D.; Canfield, W.M.; Weigel, P.H. Hyaluronan biosynthesis by class I streptococcal hyaluronan synthases occurs at the reducing end (2005), J. Biol. Chem., 280, 13012-13018.
Organisms: Streptococcus dysgalactiae subsp. equisimilis, Streptococcus pyogenes
Protein: class I enzyme [Streptococcus dysgalactiae subsp. equisimilis, Streptococcus pyogenes]
Reaction and mechanism: UDP-N-acetyl-alpha-D-glucosamine + beta-D-glucuronosyl-(1->3)-N-acetyl-beta-D-glucosaminyl-(1->4)-[nascent hyaluronan] = UDP + N-acetyl-beta-D-glucosaminyl-(1->4)-beta-D-glucuronosyl-(1->3)-N-acetyl-beta-D-glucosaminyl-(1->4)-[nascent hyaluronan] (addition of monosaccharides to the reducing end to form a linear heteropolysaccharide chain) [Streptococcus dysgalactiae subsp. equisimilis, Streptococcus pyogenes]
Natural substrates and products: UDP-N-acetyl-D-glucosamine + UDP-D-glucuronate -> [beta-N-acetyl-D-glucosaminyl(1-4)beta-D-glucuronosyl(1-3)]n + UDP (addition of monosaccharides to the reducing end to form a linear heteropolysaccharide chain) [Streptococcus dysgalactiae subsp. equisimilis, Streptococcus pyogenes]
Substrates and products: determination of polymer synthesis progression direction, overview [Streptococcus dysgalactiae subsp. equisimilis, Streptococcus pyogenes]; UDP-N-acetyl-D-glucosamine + UDP-D-glucuronate -> [beta-N-acetyl-D-glucosaminyl(1-4)beta-D-glucuronosyl(1-3)]n + UDP (addition of monosaccharides to the reducing end to form a linear heteropolysaccharide chain; product: product chain length depends on reaction conditions, overview) [Streptococcus dysgalactiae subsp. equisimilis, Streptococcus pyogenes]
Metals and ions: Mg2+ [Streptococcus dysgalactiae subsp. equisimilis, Streptococcus pyogenes]
pH optimum: 7 (assay at) [Streptococcus dysgalactiae subsp. equisimilis]; 7.5 (assay at) [Streptococcus pyogenes]
Temperature optimum: 22 °C (assay at) [Streptococcus dysgalactiae subsp. equisimilis]; 30 °C (assay at) [Streptococcus pyogenes]
Cloning: expression of His-tagged enzyme in Escherichia coli [Streptococcus dysgalactiae subsp. equisimilis]
Purification: recombinant His-tagged enzyme from Escherichia coli by nickel affinity chromatography [Streptococcus dysgalactiae subsp. equisimilis]
Names used: HASs [Streptococcus dysgalactiae subsp. equisimilis, Streptococcus pyogenes]; enzyme belongs to class I of hyaluronan synthases [Streptococcus dysgalactiae subsp. equisimilis, Streptococcus pyogenes]

Rilla, K.; Siiskonen, H.; Spicer, A.P.; Hyttinen, J.M.; Tammi, M.I.; Tammi, R.H. Plasma membrane residence of hyaluronan synthase is coupled to its enzymatic activity (2005), J. Biol. Chem., 280, 31890-31897.
Organisms: Mus musculus
Protein: isozymes HAS2 and HAS3
Inhibitors (-): 4-Methylumbelliferone (changes the localization of the enzyme by preventing its association with the plasma membrane)
Localisation: endocytic vesicle; endoplasmic reticulum; Golgi apparatus; recombinant isozymes GFP-HAS2 and GFP-HAS3 travel through endoplasmic reticulum, Golgi, plasma membrane, and endocytic vesicles in keratinocytes; plasma membrane (integral, plasma membrane residence of hyaluronan synthase is coupled to its enzymatic activity)
Variants: D216A (site-directed mutagenesis, isozyme HAS3, inactive mutant); construction of deletion mutants of isozyme HAS3
Cloning: functional expression of isozymes HAS2 and HAS3 in rat epidermal keratinocytes as N-terminally GFP-tagged protein, recombinant isozymes GFP-HAS2 and GFP-HAS3 travel through endoplasmic reticulum, Golgi, plasma membrne, and endocytic vesicles, expression of inactive GFP-tagged HAS3 D216A mutant and of GFP-tagged HAS3-deletion mutants in keratinocytes
Names used: HAS

Krupa, J.C.; Shaya, D.; Chi, L.; Linhardt, R.J.; Cygler, M.; Withers, S.G.; Mort, J.S. Quantitative continuous assay for hyaluronan synthase (2007), Anal. Biochem., 361, 218-225.
Organisms: Pasteurella multocida
Substrates and products: hyaluronic acid tetrasaccharide + UDP-alpha-D-glucuronate -> ?; hyaluronic acid tetrasaccharide + UDP-alpha-N-acetyl-D-glucosamine -> ?
KM: 0.014 mM for UDP-alpha-D-glucuronate (25°C, pH 7.5); 0.66 mM for UDP-alpha-N-acetyl-D-glucosamine (25°C, pH 7.5); 0.91 mM for hyaluronic acid tetrasaccharide (25°C, pH 7.5)
Localisation: extracellular
Source tissue: culture medium
Variants: a truncated soluble form of recombinant PmHAS (residues 1703) can catalyze the glycosyl transfers in a time- and concentration-dependent manner
Cloning: expression in Escherichia coli
Application: analysis (a rapid, continuous, and convenient three-enzyme coupled UV absorption assay is developed to quantitate the glucuronic acid and N-acetylglucosamine transferase activities of hyaluronan synthase. Activity is measured by coupling the UDP produced from the PmHAS-catalyzed transfer of UDP-GlcNAc and UDP-GlcUA to a hyaluronic acid tetrasaccharide primer with the oxidation of NADH. Using a fluorescently labeled primer, the products are characterized by gel electrophoresis. The assay can be used to determine kinetic parameters, inhibition constants, and mechanistic aspects of this enzyme. In addition, it can be used to quantify PmHAS during purification of the enzyme from culture media)
Names used: PmHAS

Goentzel, B.J.; Weigel, P.H.; Steinberg, R.A. Recombinant human hyaluronan synthase 3 is phosphorylated in mammalian cells (2006), Biochem. J., 396, 347-354.
Organisms: Homo sapiens
Protein: HAS3 (O00219) (recombinant)
Localisation: extracellular
Post-translational modification: phosphoprotein (human HAS3 expressed in COS-7 cells is serine-phosphorylated. This phosphorylation can be enhanced by a number of effectors, most significantly by a membrane-permeable analogue of cAMP. Under non-stimulating conditions, the FLAGHAS3 is phosphorylated to a stoichiometry of approx. 0.11 in COS-7 cells and, following maximal stimulation with 8-(4-chlorophenylthio)-cAMP, phosphorylation is increased to approximately 0.32 mol of phosphate/mol of protein)
Cloning: expression in COS-7 cells
Names used: Has3; hyaluronan synthase 3

Pummill, P.E.; Kane, T.A.; Kempner, E.S.; DeAngelis, P.L. The functional molecular mass of the Pasteurella hyaluronan synthase is a monomer (2007), Biochim. Biophys. Acta, 1770, 286-290.
Organisms: Pasteurella multocida
Localisation: membrane (associated)
Subunits: monomer (enzyme functions as a monomer)
Names used: PmHAS

Adamia, S.; Reiman, T.; Crainie, M.; Mant, M.J.; Belch, A.R.; Pilarski, L.M. Intronic splicing of hyaluronan synthase 1 (HAS1): a biologically relevant indicator of poor outcome in multiple myeloma (2005), Blood, 105, 4836-4844.
Organisms: Homo sapiens
Protein: HAS1 (Q92839)
Source tissue: B-lymphocyte (expression of HAS1 splice variants is absent from B cells of healthy donors and in multiple myeloma and monoclonal gammopathy of undetermined significance (MGUS) is restricted to the B-cell compartment); blood
Application: medicine (expression of HAS1Vb, an intronic splice variant, correlates with poor survival in multiple myeloma patients)
Names used: HAS1; hyaluronan synthase 1

Tien, J.Y.; Spicer, A.P. Three vertebrate hyaluronan synthases are expressed during mouse development in distinct spatial and temporal patterns (2005), Dev. Dyn., 233, 130-141.
Organisms: Mus musculus
Protein: Has3 (O08650), Has2 (P70312), Has1 (Q61647)
Source tissue: embryo (at embryonic day 7.5, Has1 is expressed throughout the gastrulating embryo. After ambryonic day 8.5, Has1 expression disappears); embryo (at embryonic day 7.5, Has2 is expressed throughout the gastrulating embryo. After ambryonic day 8.5, Has2 continues to be strongly, albeit transiently, expressed in numerous tissues, including the branchial arches and craniofacial structures such as the palatal shelves and lens pit. Has2 is also expressed during cardiac, skeletal, and tail development); embryo (Has3 transcripts are first detected at embryonic day 10.5 in the maxillary and mandibular components of the first branchial arch. Has3 expression in the developing teeth, vibrissae hair follicles, nasal cavity, and inner ear complements the expression pattern of Has2)
Names used: HAS1; Has2; Has3

Jong, A.; Wu, C.H.; Chen, H.M.; Luo, F.; Kwon-Chung, K.J.; Chang, Y.C.; Lamunyon, C.W.; Plaas, A.; Huang, S.H. Identification and characterization of CPS1 as a hyaluronic acid synthase contributing to the pathogenesis of C. neoformans infection (2007), Eukaryot. Cell, 6, 1486-1496.
Organisms: Cryptococcus neoformans
Natural substrates and products: hyaluronic acid synthase contributes to the pathogenesis of Cryptococcus neoformans infection
Cloning: expression in Saccharomyces cerevisiae and Escherichia coli
Names used: CPS1

Nishida, Y.; Knudson, W.; Knudson, C.B.; Ishiguro, N. Antisense inhibition of hyaluronan synthase-2 in human osteosarcoma cells inhibits hyaluronan retention and tumorigenicity (2005), Exp. Cell Res., 307, 194-203.
Organisms: Homo sapiens
Protein: HAS2 (Q92819)
Source tissue: MG-63 cell (hyaluronan synthesized by HAS-2 in MG-63 plays a crucial role in osteosarcoma cell proliferation, motility, and invasion)
Names used: hyaluronan synthase-2

Nikitovic, D.; Zafiropoulos, A.; Katonis, P.; Tsatsakis, A.; Theocharis, A.D.; Karamanos, N.K.; Tzanakakis, G.N. Transforming growth factor-beta as a key molecule triggering the expression of versican isoforms v0 and v1, hyaluronan synthase-2 and synthesis of hyaluronan in malignant osteosarcoma cells (2006), IUBMB Life, 58, 47-53.
Organisms: Homo sapiens
Protein: HAS2 (Q92819)
Source tissue: MG-63 cell (TGF-beta2 is the major stimulator of HAS2 isoform expression in osteosarcoma cells); periodontal ligament cell (platelet-derived growth factor BB exerts dominant influence on HAS2 isoform expression by osteoblasts)
Names used: HA synthase; Has2; hyaluronan synthase-2

Kumari, K.; Baggenstoss, B.A.; Parker, A.L.; Weigel, P.H. Mutation of two intramembrane polar residues conserved within the hyaluronan synthase family alters hyaluronan product size (2006), J. Biol. Chem., 281, 11755-11760.
Organisms: Streptococcus dysgalactiae subsp. equisimilis
Variants: E327D the specific enzyme activity relative to wild type enzyme is 38%. Mutant enzyme synthesizes hyaluronan of smaller weight-average molar mass than wild-type enzyme; E327K the specific enzyme activity relative to wild type enzyme is 0.16%. Mutant enzyme synthesizes hyaluronan of smaller weight-average molar mass than wild-type enzyme; E327K/K48E the specific enzyme activity near wild-type level. Mutant enzyme synthesizes hyaluronan of smaller weight-average molar mass than wild-type enzymel; E327Q the specific enzyme activity relative to wild type enzyme is 26%. Mutant enzyme synthesizes hyaluronan of smaller weight-average molar mass than wild-type enzyme; K48E the specific enzyme activity relative to wild type enzyme is 7%. Mutant enzyme synthesizes hyaluronan of smaller weight-average molar mass than wild-type enzyme; K48R the specific enzyme activity relative to wild type enzyme is 17%. Mutant enzyme synthesizes hyaluronan of smaller weight-average molar mass than wild-type enzyme
Cloning: expression of mutant enzymes in Escherichia coli. SeHAS(E327Q) and seHAS(E327K) are expressed at low levels, whereas seHAS(E327D) and the Lys48 mutants are expressed well
Names used: seHAS

Weigel, P.H.; Kyossev, Z.; Torres, L.C. Phospholipid dependence and liposome reconstitution of purified hyaluronan synthase (2006), J. Biol. Chem., 281, 36542-36551.
Organisms: Streptococcus dysgalactiae subsp. equisimilis
Activators (+): dioleoyl phosphatidic acid (stimulates about 10fold); tetramyristoyl cardiolipin is ineffective in activation; tetraoleoyl cardiolipin (strong activation, same pattern of lipid preference between pH 6 and 10.5. Lipid-independent activity at pH 11.5)
Cloning: expression in Escherichia coli
Names used: seHAS

Tracy, B.S.; Avci, F.Y.; Linhardt, R.J.; DeAngelis, P.L. Acceptor specificity of the Pasteurella hyaluronan and chondroitin synthases and production of chimeric glycosaminoglycans (2007), J. Biol. Chem., 282, 337-344.
Organisms: Pasteurella multocida
Substrates and products: PmHAS elongates a range of acceptor molecules in addition to the cognate sugars. Certain glycosaminoglycans are very poor acceptors in comparison to the cognate molecules, but elongated products are detected. The interaction between the acceptor and the enzyme (a) the orientation of the hydroxyl at the C-4 position of the hexosamine is not critical, (b) the conformation of C-5 of the hexuronic acid (glucuronic versus iduronic) is not crucial, and (c) additional negative sulfate groups are well tolerated in certain cases, such as on C-6 of the hexosamine, but others, including C-4 sulfates, are not or are poorly tolerated; UDP-D-glucuronate + chondroitin 4-sulfate trisaccharide -> ? (3.6% of the activity with hyaluronan); UDP-D-glucuronate + chondroitin 6-sulfate pentasaccharide -> ? (61% of the activity with hyaluronan); UDP-D-glucuronate + chondroitin 6-sulfate trisaccharide -> ? (80% of the activity with hyaluronan); UDP-D-glucuronate + chondroitin sulfate -> ? (12% of the activity with hyaluronan); UDP-D-glucuronate + unsulfated chondroitin -> ? (54% of the activity with hyaluronan)
Application: synthesis (it may be possible to generate compounds that will selectively inhibit the binding of hyaluronan to one particular hyaladherin species without perturbing other species. Such sugar molecules may have future utility as selective therapeutics with minimal side effects for diseases such as cancer, autoimmune disease, inflammation, and infection)
Names used: PmHAS

Wilkinson, T.S.; Bressler, S.L.; Evanko, S.P.; Braun, K.R.; Wight, T.N. Overexpression of hyaluronan synthases alters vascular smooth muscle cell phenotype and promotes monocyte adhesion (2006), J. Cell. Physiol., 206, 378-385.
Organisms: Mus musculus
Natural substrates and products: HA made by the has-1 transduced arterial smooth muscle cells is larger or part of a larger complex that resists proteolytic degradation when compared to the has-3 tansduced ASMCs. There is evidence that the different has enzymes have an inherent ability to regulate hyaluronan size
Cloning: retroviral transduction system is used to overexpress the three murine hyaluronan synthase enzymes in arterial smooth muscle cells. Overexpression of hyaluronan synthases alters vascular smooth muscle cell phenotype and promotes monocyte adhesion

Adams, J.R.; Sander, G.; Byers, S. Expression of hyaluronan synthases and hyaluronidases in the MG63 osteoblast cell line (2006), Matrix Biol., 25, 40-46.
Organisms: Homo sapiens
Protein: HAS3 (O00219), HAS2 (Q92819)
Source tissue: MG-63 cell (13fold decrease in hyaluronan synthase 3 expression in mineralising MG63 cells); MG-63 cell (no significant change in hyaluronan synthase 2 expression in mineralising cells)
Names used: hyaluronan synthase 2; hyaluronan synthase 3

Kyossev, Z.; Weigel, P.H. An enzyme capture assay for analysis of active hyaluronan synthases (2007), Anal. Biochem., 371, 62-70.
Organisms: Homo sapiens, Streptococcus dysgalactiae subsp. equisimilis
Natural substrates and products: UDP-alpha-D-glucuronate + N-acetyl-beta-D-glucosaminyl-(1-4)-beta-D-glucuronosyl-(1-3)-[nascent hyaluronan] -> UDP + beta-D-glucuronosyl-(1-3)-N-acetyl-beta-D-glucosaminyl-(1-4)-beta-D-glucuronosyl-(1-3)-[nascent hyaluronan] [Streptococcus dysgalactiae subsp. equisimilis, Homo sapiens]; UDP-alpha-N-acetyl-D-glucosamine + beta-D-glucuronosyl-(1-3)-N-acetyl-beta-D-glucosaminyl-(1-4)-[nascent hyaluronan] -> UDP + N-acetyl-beta-D-glucosaminyl-(1-4)-beta-D-glucuronosyl-(1-3)-N-acetyl-beta-D-glucosaminyl-(1-4)-[nascent hyaluronan] [Streptococcus dysgalactiae subsp. equisimilis, Homo sapiens]
pH optimum: 5 (HAS capture assay) [Streptococcus dysgalactiae subsp. equisimilis, Homo sapiens]
Temperature optimum: 22 °C (HAS capture assay, overnight at room temperature) [Streptococcus dysgalactiae subsp. equisimilis, Homo sapiens]; 30 °C (standard assay for HAS activity) [Streptococcus dysgalactiae subsp. equisimilis]; 37 °C (standard assay for HAS activity) [Homo sapiens]; 60 °C (HAS capture assay, 3 h) [Streptococcus dysgalactiae subsp. equisimilis, Homo sapiens]
Cloning: Homo sapiens hyaluronan synthase 1 is cloned into the plasmid pFLAG-CMV2, for in vitro translation the pF3A WG(BYDV) Flexi vector is used [Homo sapiens]; Streptococcus equisimilis hyaluronan synthase is cloned into the plasmid pKK223-3 for expression in Escherichia coli SURE cells [Streptococcus dysgalactiae subsp. equisimilis]
Purification: on a Ni2+-nitrilotriacetic acid resin [Streptococcus dysgalactiae subsp. equisimilis]
Names used: HAS [Streptococcus dysgalactiae subsp. equisimilis, Homo sapiens]; HAS1 [Homo sapiens]; HsHAS1 [Homo sapiens]; hyaluronan synthase [Streptococcus dysgalactiae subsp. equisimilis, Homo sapiens]; seHAS [Streptococcus dysgalactiae subsp. equisimilis]

Kakizaki, I.; Itano, N.; Kimata, K.; Hanada, K.; Kon, A.; Yamaguchi, M.; Takahashi, T.; Takagaki, K. Up-regulation of hyaluronan synthase genes in cultured human epidermal keratinocytes by UVB irradiation (2008), Arch. Biochem. Biophys., 471, 85-93.
Organisms: Homo sapiens
Natural substrates and products: UDP-alpha-D-glucuronate + N-acetyl-beta-D-glucosaminyl-(1-4)-beta-D-glucuronosyl-(1-3)-[nascent hyaluronan] -> UDP + beta-D-glucuronosyl-(1-3)-N-acetyl-beta-D-glucosaminyl-(1-4)-beta-D-glucuronosyl-(1-3)-[nascent hyaluronan]; UDP-alpha-N-acetyl-D-glucosamine + beta-D-glucuronosyl-(1-3)-N-acetyl-beta-D-glucosaminyl-(1-4)-[nascent hyaluronan] -> UDP + N-acetyl-beta-D-glucosaminyl-(1-4)-beta-D-glucuronosyl-(1-3)-N-acetyl-beta-D-glucosaminyl-(1-4)-[nascent hyaluronan]
Activators (+): UVB irradiation (UVB increases HAS2 mRNA expression); UVB irradiation (UVB increases HAS3 mRNA expression)
Localisation: plasma membrane (inner surface of the plasma membrane)
Source tissue: keratinocyte (epidermal keratinocyte, NHEK(F) cell)
Names used: HAS; Has2; Has3; hyaluronan synthase

Li, L.; Asteriou, T.; Bernert, B.; Heldin, C.H.; Heldin, P. Growth factor regulation of hyaluronan synthesis and degradation in human dermal fibroblasts: importance of hyaluronan for the mitogenic response of PDGF-BB (2007), Biochem. J., 404, 327-336.
Organisms: Homo sapiens, Mus musculus
Natural substrates and products: UDP-alpha-D-glucuronate + N-acetyl-beta-D-glucosaminyl-(1-4)-beta-D-glucuronosyl-(1-3)-[nascent hyaluronan] -> UDP + beta-D-glucuronosyl-(1-3)-N-acetyl-beta-D-glucosaminyl-(1-4)-beta-D-glucuronosyl-(1-3)-[nascent hyaluronan] [Mus musculus, Homo sapiens]; UDP-alpha-N-acetyl-D-glucosamine + beta-D-glucuronosyl-(1-3)-N-acetyl-beta-D-glucosaminyl-(1-4)-[nascent hyaluronan] -> UDP + N-acetyl-beta-D-glucosaminyl-(1-4)-beta-D-glucuronosyl-(1-3)-N-acetyl-beta-D-glucosaminyl-(1-4)-[nascent hyaluronan] [Mus musculus, Homo sapiens]
Activators (+): platelet derived growth factor BB (PDGF-BB) [Mus musculus, Homo sapiens]
Inhibitors (-): using inhibitors for MEK1/2, U0126, and for PI3K, LY294002, and the SN50 inhibitor, a complete inhibition of HAS2 transcriptional activity and hyaluronan sythesis is observed [Homo sapiens, Mus musculus]
Localisation: plasma membrane [Mus musculus, Homo sapiens]
Source tissue: fibroblast (dermal fibroblast) [Homo sapiens]; foreskin fibroblast cell line [Homo sapiens]; HaCaT cell [Homo sapiens]; HEK-293 cell [Homo sapiens]; keratinocyte (epidermal keratinocyte) [Homo sapiens]; MEF cell [Mus musculus]; NIH-3T3 cell [Mus musculus]; NMuMg cell (mouse epithelial cell line) [Mus musculus]
Names used: HAS [Mus musculus, Homo sapiens]; hyaluronan synthase [Mus musculus, Homo sapiens]

Campo, G.M.; Avenoso, A.; Campo, S.; DAscola, A.; Ferlazzo, A.M.; Calatroni, A. Differential effect of growth factors on hyaluronan synthase gene expression in fibroblasts exposed to oxidative stress (2007), Biochemistry, 72, 974-982.
Organisms: Homo sapiens
Natural substrates and products: UDP-alpha-D-glucuronate + N-acetyl-beta-D-glucosaminyl-(1-4)-beta-D-glucuronosyl-(1-3)-[nascent hyaluronan] -> UDP + beta-D-glucuronosyl-(1-3)-N-acetyl-beta-D-glucosaminyl-(1-4)-beta-D-glucuronosyl-(1-3)-[nascent hyaluronan]; UDP-alpha-N-acetyl-D-glucosamine + beta-D-glucuronosyl-(1-3)-N-acetyl-beta-D-glucosaminyl-(1-4)-[nascent hyaluronan] -> UDP + N-acetyl-beta-D-glucosaminyl-(1-4)-beta-D-glucuronosyl-(1-3)-N-acetyl-beta-D-glucosaminyl-(1-4)-[nascent hyaluronan]
Activators (+): Epidermal growth factor (EGF); platelet derived growth factor BB (PDGF-BB); Transforming growth factor (TGF-1beta)
Source tissue: skin fibroblast (type DPK-SKDF-H)
Names used: HAS (three isoforms, HAS1, HAS2, HAS3); hyaluronan synthase

Stuhlmeier, K.M. Prostaglandin E2: A potent activator of hyaluronan synthase 1 in type-B-synoviocytes (2007), Biochim. Biophys. Acta, 1770, 121-129.
Organisms: Homo sapiens
Natural substrates and products: UDP-alpha-D-glucuronate + N-acetyl-beta-D-glucosaminyl-(1-4)-beta-D-glucuronosyl-(1-3)-[nascent hyaluronan] -> UDP + beta-D-glucuronosyl-(1-3)-N-acetyl-beta-D-glucosaminyl-(1-4)-beta-D-glucuronosyl-(1-3)-[nascent hyaluronan]; UDP-alpha-N-acetyl-D-glucosamine + beta-D-glucuronosyl-(1-3)-N-acetyl-beta-D-glucosaminyl-(1-4)-[nascent hyaluronan] -> UDP + N-acetyl-beta-D-glucosaminyl-(1-4)-beta-D-glucuronosyl-(1-3)-N-acetyl-beta-D-glucosaminyl-(1-4)-[nascent hyaluronan]
Activators (+): carbocyclic thromboxane A2; interleukin-1beta; pinane thromboxane A2; prostaglandin E2; prostaglandin I2
Inhibitors (-): sodium salicylate (sodium salicylate is a potent suppressor of HAS1 activation)
Source tissue: synoviocyte (type-B-synoviocyte)
Names used: HAS1; hyaluronan synthase 1

Allison, D.D.; Vasco, N.; Braun, K.R.; Wight, T.N.; Grande-Allen, K.J. The effect of endogenous overexpression of hyaluronan synthases on material, morphological, and biochemical properties of uncrosslinked collagen biomaterials (2007), Biomaterials, 28, 5509-5517.
Organisms: Rattus norvegicus
Natural substrates and products: UDP-alpha-D-glucuronate + N-acetyl-beta-D-glucosaminyl-(1-4)-beta-D-glucuronosyl-(1-3)-[nascent hyaluronan] -> UDP + beta-D-glucuronosyl-(1-3)-N-acetyl-beta-D-glucosaminyl-(1-4)-beta-D-glucuronosyl-(1-3)-[nascent hyaluronan]; UDP-alpha-N-acetyl-D-glucosamine + beta-D-glucuronosyl-(1-3)-N-acetyl-beta-D-glucosaminyl-(1-4)-[nascent hyaluronan] -> UDP + N-acetyl-beta-D-glucosaminyl-(1-4)-beta-D-glucuronosyl-(1-3)-N-acetyl-beta-D-glucosaminyl-(1-4)-[nascent hyaluronan]
Localisation: membrane
Source tissue: aortic smooth muscle
Application: medicine (the overproduction of hyaluronan in soft connective tissues can transform their biological and biomechanical functionality, the results demonstrate the feasibility of using a tissue-engineering approach with genetically modified cells to study the role of individual extracellular matrix components)
Names used: hyaluronan synthase